SETD7: innate immunity interactions
Curated in InnateDB. Organism: Homo sapiens.

- SERTAD1 interacts with SETD7 (physical association). coimmunoprecipitation, epithelial cell, embryonic kidney cell line, PMID 21988832; affinity chromatography technology, PMID 21988832
- ZFP41 interacts with SETD7 (physical association). anti tag coimmunoprecipitation, epithelial cell, embryonic kidney cell line, PMID 26186194